Organism: Homo sapiens
Source: CORUM
Cell line: HeLa cells, Hek293 cells
Purification: coimmunoprecipitation; western blot; flag tag
Reference: PMID 16980305

Subunits (2):
- ACTN1 (actinin alpha 1): Alpha-actinin-1
- HDAC7 (histone deacetylase 7): Histone deacetylase 7

Complex: ACTN1-HDAC7 complex
Class II HDACs can be subdivided into class IIa that includes HDAC4, -5, -7, and -9. Alpha-actinin 1 was found to be class IIa HDAC-interacting protein. HDAC7 is capable of interacting with both alpha-actinin 1 and 4 in mammalian cells. alpha-Actinins 1 and 4 relieve HDAC7-mediated repression of MEF2 transcriptional activity (PMID: 16980305).
Functions: histone deacetylase activity; histone deacetylase binding; alpha-actinin binding
